Pathway: pyridoxal 5'-phosphate biosynthesis
Organism: Listeria monocytogenes serotype 4b (strain F2365)

Class: Cofactor biosynthesis

Member: Pyridoxal 5'-phosphate synthase subunit PdxS, gene pdxS (LMOf2365_2133), UniProt Q71XR3, EC 4.3.3.6
  aldehydo-D-ribose 5-phosphate + D-glyceraldehyde 3-phosphate + L-glutamine = pyridoxal 5'-phosphate + L-glutamate + phosphate + 3 H2O + H(+) [RHEA:31507]
  Function: Catalyzes the formation of pyridoxal 5'-phosphate from ribose 5-phosphate (RBP), glyceraldehyde 3-phosphate (G3P) and ammonia. The ammonia is provided by the PdxT subunit. Can also use ribulose 5-phosphate and dihydroxyacetone phosphate as substrates, resulting from enzyme-catalyzed isomerization of RBP and G3P, respectively.
  Evidence for the pathway: by sequence model
Member: Pyridoxal 5'-phosphate synthase subunit PdxT, gene pdxT (LMOf2365_2134), UniProt Q71XR2, EC 4.3.3.6, 3.5.1.2
  aldehydo-D-ribose 5-phosphate + D-glyceraldehyde 3-phosphate + L-glutamine = pyridoxal 5'-phosphate + L-glutamate + phosphate + 3 H2O + H(+) [RHEA:31507]
  L-glutamine + H2O = L-glutamate + NH4(+) [RHEA:15889]
  Function: Catalyzes the hydrolysis of glutamine to glutamate and ammonia as part of the biosynthesis of pyridoxal 5'-phosphate. The resulting ammonia molecule is channeled to the active site of PdxS.
  Evidence for the pathway: by sequence model
